IMP biosynthesis via de novo pathway in Pseudomonas putida (strain ATCC 700007 / DSM 6899 / JCM 31910 / BCRC 17059 / LMG 24140 / F1)

Class: Purine metabolism

Sub-pathway: 5-amino-1-(5-phospho-D-ribosyl)imidazole from N(2)-formyl-N(1)-(5-phospho-D-ribosyl)glycinamide
Step 2 of 2: Phosphoribosylformylglycinamidine cyclo-ligase, gene purM (Pput_4053), UniProt A5W7R7, EC 6.3.3.1
  2-formamido-N(1)-(5-O-phospho-beta-D-ribosyl)acetamidine + ATP = 5-amino-1-(5-phospho-beta-D-ribosyl)imidazole + ADP + phosphate + H(+) [RHEA:23032]
  Location: Cytoplasm
  Evidence for the pathway: by sequence model

Sub-pathway: 5-amino-1-(5-phospho-D-ribosyl)imidazole-4-carboxamide from 5-amino-1-(5-phospho-D-ribosyl)imidazole-4-carboxylate
Step 1 of 2: Phosphoribosylaminoimidazole-succinocarboxamide synthase, gene purC (Pput_1270), UniProt A5VZX1, EC 6.3.2.6
  5-amino-1-(5-phospho-D-ribosyl)imidazole-4-carboxylate + L-aspartate + ATP = (2S)-2-[5-amino-1-(5-phospho-beta-D-ribosyl)imidazole-4-carboxamido]succinate + ADP + phosphate + 2 H(+) [RHEA:22628]
  Evidence for the pathway: by sequence model

Sub-pathway: 5-formamido-1-(5-phospho-D-ribosyl)imidazole-4-carboxamide from 5-amino-1-(5-phospho-D-ribosyl)imidazole-4-carboxamide (10-formyl THF route)
Step 1 of 1: Bifunctional purine biosynthesis protein PurH, gene purH (Pput_4697), UniProt A5W9K7, EC 2.1.2.3, 3.5.4.10
  (6R)-10-formyltetrahydrofolate + 5-amino-1-(5-phospho-beta-D-ribosyl)imidazole-4-carboxamide = 5-formamido-1-(5-phospho-D-ribosyl)imidazole-4-carboxamide + (6S)-5,6,7,8-tetrahydrofolate [RHEA:22192]
  IMP + H2O = 5-formamido-1-(5-phospho-D-ribosyl)imidazole-4-carboxamide [RHEA:18445]
  Evidence for the pathway: by sequence model

Sub-pathway: IMP from 5-formamido-1-(5-phospho-D-ribosyl)imidazole-4-carboxamide
Step 1 of 1: Bifunctional purine biosynthesis protein PurH, gene purH (Pput_4697), UniProt A5W9K7, EC 2.1.2.3, 3.5.4.10
  (6R)-10-formyltetrahydrofolate + 5-amino-1-(5-phospho-beta-D-ribosyl)imidazole-4-carboxamide = 5-formamido-1-(5-phospho-D-ribosyl)imidazole-4-carboxamide + (6S)-5,6,7,8-tetrahydrofolate [RHEA:22192]
  IMP + H2O = 5-formamido-1-(5-phospho-D-ribosyl)imidazole-4-carboxamide [RHEA:18445]
  Evidence for the pathway: by sequence model
